A compound

Properties:
Formula: C26H48N6O15
Exact mass: 684.3178
Mol weight: 684.69

Reactions:
4-(gamma-L-Glutamylamino)-(2S)-2-hydroxybutanoyl-[acp] + Ribostamycin <=> Acyl-carrier protein + this compound (R08909, EC 2.3.2.19)
this compound <=> Butirosin B + 5-Oxoproline (R08910, EC 4.3.2.6)

Pathways:
Neomycin, kanamycin and gentamicin biosynthesis (map00524)
Biosynthesis of secondary metabolites (map01110)

This compound is gamma-L-Glutamyl-butirosin B.
KEGG compound C18005

Cross-references:
PubChem: 96024225
ChEBI: 65108
